Possible Mus musculus genes, matched automatically to the figure's text: Idc, Myd88, Syk

Caption: Alternative models for selective Th1/Th2 induction by DCs. (A) The maturation model, which posits that Th1 stimuli drive immature DCs (iDC) to develop into completely mature DCs (mDC) able to induce Th1 via signal 3 (e.g., IL-12) provision to T cells. In contrast, most Th2 stimuli elicit little or no activation, generating semimature DCs (sDC), which fail to provide signal 3. In the absence of complete DC maturation, responses default to the Th2 mode. Because EDN activates DCs (and their secretion of IL-12) while promoting Th2 induction, it does not fit into this scheme. (B) The alternate pathway model, in which Th1 and Th2 stimuli are linked to distinct sets of pattern recognition receptors (PRR), such as TLRs and CLRs. For example, strong signaling through TLRs initiates intracellular cascades, principally involving MyD88, which up-regulate proinflammatory cytokine production, including that of IL-12. In contrast, ligation with a CLR-binding, Th2-inducing stimulus can activate Syk in a pathway that favors IL-10 rather than IL-12, although no consequent signal 3 has been identified (reference ). The outcome of exposure to complex antigens may depend on the relative strength of signal in two or more competing receptor-dependent pathways. (C) The inhibition model, in which signaling pathways may intersect and inhibit one another. For example, Th2 stimuli that up-regulate ERK phosphorylation and stabilize c-Fos effect an intracellular block on IL-12 production (reference ). In a complementary fashion, strong TLR4 ligation can negate the ability of SEA to induce Th2 responses, though in this instance the signaling mechanism has yet to be defined (reference ). The default model is unlikely to hold true in most in vivo Th2 settings, whereas a combination of the alternate pathway and inhibition models is perfectly plausible.
Paper: Alarming dendritic cells for Th2 induction. Andrew S. MacDonald, et al. J Exp Med. 2008 Jan 21;205(1):13-17. PMC2234366, F1
Pathway figure: Alternative models for selective Th1/Th2 induction by DCs
